EC 2.4.1.372: mutansucrase (BRENDA)
Synonyms: gtfJ

Protein:
- Streptococcus mutans [Wenham 1981]
- gtfJ (Q00600); Streptococcus salivarius, Streptococcus salivarius ATCC 25975 [Puanglek 2017, Simpson 1995]

Substrates and products:
- GtfJ is primer-dependent and synthesizes an insoluble glucan composed mainly of alpha-(1->3)-linked glucosyl residues in the presence of dextran T-10; Streptococcus salivarius, Streptococcus salivarius ATCC 25975 [Simpson 1995]
- sucrose + [(1->3)-alpha-D-glucosyl]n -> D-fructose + [(1->3)-alpha-D-glucosyl]n+1; Streptococcus salivarius, Streptococcus salivarius ATCC 25975, Streptococcus mutans [Puanglek 2017, Wenham 1981, Simpson 1995]

Activators (+):
- dextran T-10 (maximal stimulation at 0.2 mg/ml); Streptococcus salivarius [Simpson 1995]

Function:
- physiological function (enzyme produces insoluble glucan. Strains of Streptococcus mutans with a high mutansucrase activity are significantly more cariogenic than those which secrete little mutansucrase activity); Streptococcus mutans [Wenham 1981]

Localisation:
- extracellular; Streptococcus mutans [Wenham 1981]

Cloning:
- expression in Escherichia coli; Streptococcus salivarius [Simpson 1995]

Application:
- synthesis (one-pot synthesis and development of unnatural-type bio-based polysaccharide, alpha-1,3-glucan. Synthesis can be achieved by in vitro enzymatic polymerization with GtfJ utilizing sucrose as a glucose monomer source, via one-pot water-based reaction. The structure of alpha-1,3-glucan is completely linear without branches with weight-average molecular weight of 700 kDa. Acetate and propionate esters of alpha-1,3-glucan are additionally synthesized and characterized); Streptococcus salivarius [Puanglek 2017]

Names used:
- gtfJ; Streptococcus salivarius [Puanglek 2017, Simpson 1995]

References:
[Puanglek 2017] Puanglek, S.; Kimura, S.; Iwata, T. Thermal and mechanical properties of tailor-made unbranched alpha-1,3-glucan esters with various carboxylic acid chain length (2017), Carbohydr. Polym., 169, 245-254 .
[Wenham 1981] Wenham, D.G.; Davies, R.M.; Cole, J.A. Insoluble glucan synthesis by mutansucrase as a determinant of the cariogenicity of Streptococcus mutans (1981), J. Gen. Microbiol., 127, 407-415 .
[Simpson 1995] Simpson, C.; Cheetham, N.; Giffard, P.; Jacques, N. Four glucosyltransferases, GtfJ, GtfK, GtfL and GtfM, from Streptococcus salivarius ATCC 25975 (1995), Microbiology, 141, 1451-1460 .